Class: enzyme

Ligands:
Approved drug: baricitinib (inhibitor, inhibition; pKd 7.8; human; PMID 32113509)
BMS-911172 (inhibitor, inhibition; pIC50 7.9; human; PMID 34270254)
compound 13 [PMID: 34333981] (inhibitor, inhibition; pIC50 7.1; human; PMID 34333981)
compound 21b [PMID: 31136173] (inhibitor, inhibition; pIC50 8.4; human; PMID 31136173)
compound 6 [PMID: 34333981] (inhibitor, inhibition; pIC50 7.1; human; PMID 34333981)
forazapadin (inhibitor, inhibition; pIC50 7.3-9.0; human)
pilavapadin (inhibitor, inhibition; pIC50 8.7; human; PMID 35261239)

Target: AP2 associated kinase 1
Family: NAK family
Genes: human AAK1; mouse Aak1; rat Aak1